A compound

## Properties
  Formula: C10H18O9
  Exact mass: 282.0951
  Mol weight: 282.24

## Reactions
  this compound + H2O <=> 2 beta-L-Arabinofuranose (R10346, EC 3.2.1.185)
  4-O-(beta-L-Arabinofuranosyl-(1->2)-beta-L-arabinofuranosyl-(1->2)-beta-L-arabinofuranosyl)-(2S,4S)-4-hydroxyproline + H2O <=> 4-O-(beta-L-Arabinofuranosyl)-(2S,4S)-4-hydroxyproline + this compound (R10579, EC 3.2.1.187)

This compound is beta-L-Arabinofuranosyl-(1->2)-beta-L-arabinofuranose.
KEGG compound C20568

## Cross-references
  PubChem: 172232305
